N-(3-Oxohexanoyl)-L-homoserine lactone
KEGG compound C21198
Also called: 3-Oxo-C6-HSL; N-(beta-Ketocaproyl)-L-homoserine lactone

## Properties
  Formula: C10H15NO4
  Exact mass: 213.1001
  Mol weight: 213.23

## Pathways
  Quorum sensing (map02024)

## Classification
  Lipids > FA  Fatty acyls > FA08 Fatty amides > FA0803 Fatty acyl homoserine lactones

## Cross-references
  CAS: 143537-62-6
  PubChem: 316933496
  LIPIDMAPS: LMFA08030003
  PDB-CCD: 482[PDBj]
